# KCNJ4
Type: protein
Organism: Homo sapiens
Identifier: P48050
Protein name: Inward rectifier potassium channel 4

Curated causal relations that act on it:
- EGFR (Epidermal growth factor receptor) up-regulates the activity of KCNJ4 by phosphorylation at Tyr234 (YMTQEGEyLPLDQRD).
  Evidence (PMID 21486282; in vitro): These results demonstrate that the EGF receptor tyrosine kinase up-regulates the K(IR) 2.3 channel via phosphorylation of the Y234 residue of the WT protein.
- PKA (protein family: PRKACA, PRKACG, PRKACB) up-regulates the activity of KCNJ4 by phosphorylation at Ser443 (NISYRREsAI).
  Evidence (PMID 19635485; Homo sapiens, HEK-293 cell): Kir2.3 can be phosphorylated by PKAin vitro. We further show that the phosphorylation/dephosphorylation of Ser443 within the C-terminal Kir2.3 PDZ-binding motif RRESAI dynamically regulates the Kir2.3/TIP-1 association in heterologous HEK293T cells. These data suggest that TIP-1 may act as an important regulator for the endocytic pathway of Kir2.3.
- PRKCA (Protein kinase C alpha type) down-regulates the activity of KCNJ4 by phosphorylation at Thr53 (IFTTCVDtRWRYMLM).
  Evidence (PMID 10206975; in vitro): These results therefore indicate that Kir2.3 is directly modulated by PKC phosphorylation of its channel protein and threonine 53 is the PKC phosphorylation site in Kir2.3.